NOP53 (Homo sapiens): relations recorded in PhosphoSitePlus

NOP53 has its phosphorylation controlled by ATM [PMID 27829214].